References for The Mannosyl Transferase (MptB) Family (TC 9.B.225)

Rainczuk, A.K., Y. Yamaryo-Botte, R. Brammananth, T.P. Stinear, T. Seemann, R.L. Coppel, M.J. McConville, and P.K. Crellin. (2012). The lipoprotein LpqW is essential for the mannosylation of periplasmic glycolipids in Corynebacteria. J. Biol. Chem. 287: 42726-42738.